Pathway figure: The ins and outs of endoplasmic reticulum‐controlled lipid biosynthesis
Paper: The ins and outs of endoplasmic reticulum‐controlled lipid biosynthesis. Julie Jacquemyn, et al. EMBO Rep. 2017 Nov;18(11):1905-1921. PMC5666603, F1

Caption: (A) The GPL/GL enzyme network where membrane lipids are in purple, storage lipids are in orange, and water‐soluble intermediates are in blue. Only key nodes are shown. The enzymes shown in gray are transmembrane ER proteins, while blue indicates a protein that reversibly associates with the ER membrane. Double arrow highlights the feedback loop where PtdA activates CDP–choline synthesis, which is a key control point for PtdCho production. Dotted lines indicate multiple reactions, and “*” indicates that PEMT has a restricted expression pattern in animals and its physiological importance is largely reported for hepatocytes. (B) Lipid synthesis organization within the ER system. Schematic of ER organization in a simple animal cell. There are structurally and/or functionally distinct domains, such as the inner and outer nuclear membrane (INM and ONM), and specialized contact sites between the ER and most organelles (not all shown). The localization of lipid enzymes within the ER system is still poorly defined, but some new concepts are emerging including the following: (I) Enzymes of the TAG pathway can relocalize from a broad distribution to concentrate at sites of growing lipid droplets. (II) Enzymes of PtdSer synthesis (PSS1 and PSS2) concentrate at mitochondria‐associated membranes that are also the sites where newly synthesized PtdSer is transferred to mitochondria. (III) The lipin and CCTα enzymes that reversibly bind membranes also carry NLS and shuttle between the cytosol and nucleus through nuclear pore complexes. This affects whether these enzymes interact with the main‐ER membrane or inner nuclear membrane. The LBR sterol reductase is also a well‐characterized INM resident. AGPAT, 1‐acylglycerol‐3‐phosphate O‐acyltransferase; CEPT, choline/ethanolamine phosphotransferase; CK, choline kinase; CDP, cytidine diphosphate; Cho, choline; CDS, PtdA cytidylyltransferase; EPT, ethanolamine phosphotransferase; G‐3‐P, glycerol 3‐phosphate; PtdGly, phosphatidylglycerol; PSS, phosphatidylserine synthase; MAM, mitochondria‐associated membrane.
